# AM1 receptor
Class: G protein-coupled receptor
Family: Calcitonin receptors
Subunits: RAMP2|calcitonin receptor-like receptor

Ligands:
Endogenous: α-CGRP [Calca|Calca] (agonist, full agonist; pIC50 6.6; rat; PMID 10767413)
Endogenous: α-CGRP [CALCA] (agonist, full agonist; pKd 6.0; human; PMID 9620797)
Endogenous: β-CGRP [Calcb] (agonist, full agonist; pIC50 6.7-6.8; rat; PMID 10854696, 10342881, 10767413)
Endogenous: β-CGRP [CALCB] (agonist, full agonist; pKi 7.3-7.7; human; PMID 9620797, 11693189)
Endogenous: adrenomedullin [ADM] (agonist, full agonist; pKi 8.3-9.2; human; PMID 9620797, 11693189)
Endogenous: adrenomedullin [Adm] (agonist, full agonist; pIC50 8.7-9.3; rat; PMID 10854696, 10342881, 10767413, 11556887)
Endogenous: adrenomedullin 2/intermedin [ADM2] (agonist, full agonist; pEC50 7.5-8.3; human; PMID 29059473)
[125I]adrenomedullin (agonist, full agonist; pKd 9.0-10.0; human)
adrenomedullin [Adm] (agonist, full agonist; pIC50 8.0; mouse; PMID 14609735)
adrenomedullin-(11-50) (rat) (agonist, full agonist; pIC50 8.4; rat; PMID 11556887)
α-CGRP-(8-37) (human) (antagonist; pKi 5.0-7.0; human; PMID 9620797, 11693189)
α-CGRP-(8-37) (rat) (antagonist; pIC50 7.0-7.1; rat; PMID 10854696, 10342881, 10767413)
adrenomedullin-(20-50) (rat) (antagonist; pIC50 7.5; mouse; PMID 14609735)
adrenomedullin-(20-50) (rat) (antagonist; pIC50 7.0-8.5; rat; PMID 10854696, 10342881, 10767413, 11556887)
adrenomedullin-(22-52) (human) (antagonist; pKi 7.0-7.8; human; PMID 12970090)
adrenomedullin-(20-50) (rat) ()

Rank order of potency: adrenomedullin > adrenomedullin 2/intermedin > α-CGRP, β-CGRP, amylin (Human)
Rank order of potency: adrenomedullin > adrenomedullin 2/intermedin > α-CGRP, β-CGRP, amylin (Mouse)
Rank order of potency: adrenomedullin > adrenomedullin 2/intermedin > α-CGRP, β-CGRP, amylin (Rat)